Alzheimer's disease and miRNA effects
Homo sapiens pathway, WikiPathways WP2059
Classified as: Alzheimer's disease pathway; disease pathway; Alzheimer's disease

This pathway displays current genes, proteolytic events and other processes associated with the progression of Alzheimer's disease. Note: mitochondrial associated genes Cx I through Cx V are not currently included, as these correspond to over a hundred distinct factors. 
Protein phosphorylation sites were added based on information from PhosphoSitePlus (R), www.phosphosite.org.


Proteins on this pathway have targeted assays available via the CPTAC Assay Portal

How the pathway is wired (the order is not curated; it follows the arrows of the diagram):
1. APP-C83 leads to P3 peptide (APP) (dashed line)
2. APP-C83 leads to APP intracellular domain [neuron] (catalysed by (PSENEN, PSEN1, NCSTN, APH1A, PSEN2, APH1B); dashed line)
3. MAPT [neuron] is converted to Neurofibrillary tangles [neuron]
4. Neurofibrillary tangles [neuron] inhibits Cx I [mitochondria]
5. MIR101 (MIR101-1) leads to APP (PMID 22285895)
6. APP -- NAE1 [neuron]
7. APP -- APBB1 [neuron]
8. APP inhibits GAPDH [neuron]
9. APP leads to APP-C99 [neuron] + APP-C83 + sAPP beta (catalysed by BACE1 [neuron]; dashed line)
10. NAE1 [neuron] leads to [Apoptosis] [neuron] (dashed line)
11. APBB1 [neuron] leads to [APP processing] [neuron] (dashed line)
12. GAPDH [neuron] leads to Decreased energy production? [neuron] (dashed line)
13. APP-C99 [neuron] leads to Amyloid beta (beta-amyloid protein 40, beta-amyloid protein 42) (dashed line)
14. APP-C99 [neuron] leads to APP Intracellular domain [neuron] (catalysed by (PSENEN, PSEN1, NCSTN, APH1A, PSEN2, APH1B); dashed line)
15. Amyloid beta (beta-amyloid protein 40, beta-amyloid protein 42) leads to Oligomeric intracellular AB (beta-amyloid protein 40, beta-amyloid protein 42) (dashed line)
16. Amyloid beta (beta-amyloid protein 40, beta-amyloid protein 42) leads to Degradation (catalysed by IDE (itself inhibited by Sequestration of IDE), MME; dashed line)
17. Amyloid beta (beta-amyloid protein 40, beta-amyloid protein 42) leads to (LPL, APOE)
18. Amyloid beta (beta-amyloid protein 40, beta-amyloid protein 42) leads to Oligomeric amyloid beta (beta-amyloid protein 40, beta-amyloid protein 42) (dashed line)
19. Oligomeric intracellular AB (beta-amyloid protein 40, beta-amyloid protein 42) inhibits Cx IV [mitochondria]
20. Oligomeric intracellular AB (beta-amyloid protein 40, beta-amyloid protein 42) inhibits HSD17B10 [mitochondria]
21. Oligomeric intracellular AB (beta-amyloid protein 40, beta-amyloid protein 42) is converted to PPID [mitochondria]
22. Cx IV [mitochondria] leads to ATP depletion; Fall in mitochondrial membrane potential; Increased ROS (dashed line)
23. ATP depletion; Fall in mitochondrial membrane potential; Increased ROS leads to Cell death [neuron] (dashed line)
24. HSD17B10 [mitochondria] leads to ATP depletion; Fall in mitochondrial membrane potential; Increased ROS (dashed line)
25. (LPL, APOE) leads to LRP1 (PMID 30741722)
26. LRP1 leads to Concentrated into endosome/lysosome [neuron] (dashed line)
27. Concentrated into endosome/lysosome [neuron] leads to AB Aggregation [neuron]
28. Oligomeric amyloid beta (beta-amyloid protein 40, beta-amyloid protein 42) leads to (FAS, TNFRSF1A)
29. Oligomeric amyloid beta (beta-amyloid protein 40, beta-amyloid protein 42) leads to GPCR
30. Oligomeric amyloid beta (beta-amyloid protein 40, beta-amyloid protein 42) leads to Aggr. amyloid
31. Oligomeric amyloid beta (beta-amyloid protein 40, beta-amyloid protein 42) leads to GRIN1:GRIN2A:GRIN2B:GRIN2C:GRIN2D complex
32. Oligomeric amyloid beta (beta-amyloid protein 40, beta-amyloid protein 42) leads to CACNA1C (CACNA1C-IT2):CACNA1D:CACNA1F:CACNA1S complex
33. Oligomeric amyloid beta (beta-amyloid protein 40, beta-amyloid protein 42) leads to Senile plaque (dashed line)
34. Oligomeric amyloid beta (beta-amyloid protein 40, beta-amyloid protein 42) leads to CHRNA7 [neuron]
35. Oligomeric amyloid beta (beta-amyloid protein 40, beta-amyloid protein 42) leads to (DKK1, DKK2, DKK4) (dashed line)
36. Oligomeric amyloid beta (beta-amyloid protein 40, beta-amyloid protein 42) leads to RAGE (AGER) [neuron]
37. Oligomeric amyloid beta (beta-amyloid protein 40, beta-amyloid protein 42) leads to Hydrogen peroxide (also taking part, side not shown in the drawing: Fe²⁺, Cu⁺)
38. (FAS, TNFRSF1A) leads to FADD [neuron]
39. FADD [neuron] leads to CASP8 [neuron]
40. CASP8 [neuron] leads to BID [neuron]
41. CASP8 [neuron] leads to CASP3 [neuron]
42. CASP3 [neuron] leads to Cell death [neuron] (dashed line)
43. GPCR leads to GNAQ [neuron]
44. GNAQ [neuron] leads to (PLCB1 (LOC105372522), PLCB2, PLCB3, PLCB4)
45. (PLCB1 (LOC105372522), PLCB2, PLCB3, PLCB4) leads to IP3 [neuron]
46. IP3 [neuron] leads to (ITPR1, ITPR2, ITPR3)
47. (ITPR1, ITPR2, ITPR3) leads to Ca²⁺ [neuron]
48. Ca²⁺ [neuron] leads to Ca²⁺ [mitochondria] (catalysed by MCU [mitochondria]; dashed line)
49. Ca²⁺ [neuron] leads to (CALM1, CALM2, CALM3, CALML3, CALML5, CALML4, CALML6)
50. Ca²⁺ [neuron] leads to (MAPK1, MAPK3) (dashed line)
51. Ca²⁺ [neuron] leads to PPP3CA:PPP3CB:PPP3CC:PPP3R1:PPP3R2 complex
52. Ca²⁺ [neuron] leads to (CAPN1, CAPN2)
53. Ca²⁺ [neuron] leads to NOS1 [neuron]
54. (CALM1, CALM2, CALM3, CALML3, CALML5, CALML4, CALML6) leads to (PPP3CA, PPP3CB, PPP3CC, PPP3R1, PPP3R2)
55. (PPP3CA, PPP3CB, PPP3CC, PPP3R1, PPP3R2) leads to BAD {P} [neuron]
56. (MAPK1, MAPK3) leads to CASP3 [neuron]
57. PPP3CA:PPP3CB:PPP3CC:PPP3R1:PPP3R2 complex leads to GSK3B [neuron]
58. GSK3B [neuron] leads to MAPT {P} [neuron] (PMID 27807401)
59. MAPT {P} [neuron] leads to (Tau-p)n [neuron] (dashed line)
60. (Tau-p)n [neuron] leads to Paired helical filaments [neuron] (dashed line)
61. (Tau-p)n [neuron] inhibits Microtubule (TUBA1B, TUBA3E, TUBA3D, TUBA8, TUBA4A, TUBA3C, TUBA1A, TUBAL3, TUBA1C, TUBB3, TUBB4A, TUBB4B, TUBB, TUBB8, TUBB2B, TUBB2A, TUBB1, TUBB6)
62. Paired helical filaments [neuron] leads to Neurofibrillary tangles [neuron] (dashed line)
63. Neurofibrillary tangles [neuron] leads to Cell death [neuron] (dashed line)
64. NOS1 [neuron] leads to NO [neuron]
65. NO [neuron] leads to ONOO- [neuron]
66. ONOO- [neuron] leads to Mitochondrial dysfunction ([Protein oxidation], [Apoptosis], [DNA damage], [Inflammation], [Lipid peroxidation]) (dashed line)
67. Mitochondrial dysfunction ([Protein oxidation], [Apoptosis], [DNA damage], [Inflammation], [Lipid peroxidation]) leads to Cell death [neuron] (dashed line)
68. GRIN1:GRIN2A:GRIN2B:GRIN2C:GRIN2D complex catalyses GRIN2D [neuron]
69. Senile plaque leads to Microglia
70. (DKK1, DKK2, DKK4) inhibits Wnt (WNT3A, WNT7A, WNT11, WNT1, WNT5B, WNT2, WNT2B, WNT6, WNT5A, WNT16, WNT4, WNT3, WNT10B, WNT7B, WNT10A) (PMID 27807401)
71. Wnt (WNT3A, WNT7A, WNT11, WNT1, WNT5B, WNT2, WNT2B, WNT6, WNT5A, WNT16, WNT4, WNT3, WNT10B, WNT7B, WNT10A) leads to (FZD3, FZD8, LRP5, FZD10, FZD7, FZD4 (SFRP4), FZD1, LRP6, FZD6, FZD5, FZD9, FZD2)
72. (FZD3, FZD8, LRP5, FZD10, FZD7, FZD4 (SFRP4), FZD1, LRP6, FZD6, FZD5, FZD9, FZD2) leads to DVL3:FRAT1:CSNK1E:DVL2:DVL1:FRAT2:TPTEP2-CSNK1E complex
73. DVL3:FRAT1:CSNK1E:DVL2:DVL1:FRAT2:TPTEP2-CSNK1E complex inhibits GSK3B [neuron]
74. GSK3B [neuron] leads to MAPT {P} [neuron]
75. GSK3B [neuron] inhibits CTNNB1 {P at Thr41, P at Ser33, P at Ser37} [neuron]
76. RAGE (AGER) [neuron] leads to (NRAS, KRAS, HRAS)
77. RAGE (AGER) [neuron] leads to (CYBB, NOX1, NOX4)
78. (NRAS, KRAS, HRAS) leads to (RAF1, ARAF, BRAF)
79. (RAF1, ARAF, BRAF) leads to (MAP2K1 {P at Ser222, P at Ser218}, MAP2K2 {P at Ser226, P at Ser222})
80. (MAP2K1 {P at Ser222, P at Ser218}, MAP2K2 {P at Ser226, P at Ser222}) leads to (MAPK1 {P at Thr185, P at Tyr187}, MAPK3 {P at Tyr204, P at Thr202})
81. (MAPK1 {P at Thr185, P at Tyr187}, MAPK3 {P at Tyr204, P at Thr202}) leads to (NFKB1, RELA)
82. (NFKB1, RELA) leads to (NOS2, TNF, IL1A, IL1B, PTGS2, IL6, CSF1)
83. (NOS2, TNF, IL1A, IL1B, PTGS2, IL6, CSF1) leads to Reduction in LTP [neuron]
84. (CYBB, NOX1, NOX4) leads to superoxide [neuron]
85. superoxide [neuron] leads to (NFKB1, RELA)
86. Hydrogen peroxide leads to Neuronal Injury [neuron] (dashed line)
87. APP Intracellular domain [neuron] leads to ([Induction of apoptosis], [Modulation of gene expression]) (dashed line)
88. ([Induction of apoptosis], [Modulation of gene expression]) leads to Cell death [neuron] (dashed line)
89. Insulin resistance leads to Hyperinsulinemia
90. Hyperinsulinemia leads to Sequestration of IDE
91. (MIR29A, MIR29B1, MIR29C, MIR124-3, MIR9-1) inhibits BACE1 [neuron] (PMID 22285895, 18434550)
92. (RTN3, RTN4) inhibits BACE1 [neuron]
93. MPTP (PPIF:SLC25A4:SLC25A5:SLC25A6:VDAC1:VDAC2:VDAC3:SLC25A31 complex) leads to CYCS [neuron] (promoted by BAD {P} [neuron], BID [neuron]; dashed line)
94. CYCS [neuron] leads to CASP9 [neuron]
95. CASP9 [neuron] leads to CASP3 [neuron]
96. MIR375 [neuron] inhibits CASP3 [neuron] (PMID 20584986, 22921398, 18829576)
97. MIR21 [neuron] inhibits FAS (PMID 20048743)
98. MIR21 [neuron] inhibits GNAQ [neuron] (PMID 20048743)
99. MIR138-2 inhibits (LPL, APOE) (PMID 20486779)
100. MIR21 [neuron] inhibits APAF1 [neuron] (PMID 18829576)
101. APAF1 [neuron] leads to CASP9 [neuron]
102. Ca²⁺ leads to Ca²⁺ [neuron] + ER stress [neuron] + IL1B + TNF (promoted by Anterograde cargo)
103. SNCA leads to NAC fragment (SNCA) (dashed line)
104. NAC fragment (SNCA) leads to Senile plaque (dashed line)
105. (beta-amyloid protein 40, beta-amyloid protein 42) inhibits Proteasome 20S catalytic core (p45); 19S regulator (PSMA2:PSMB1:PSMA5:PSMB4:PSMB2:PSMA3:PSMA7:PSMA1:PSMB6:PSMA6:PSMB5:PSMA4:PSMB7:PSMB3:PSMA8:PSMD8:SEM1:PSMD1:PSMC6:PSMC5:PSMC4:PSMC3:PSMC2:PSMC1:PSMD7:PSMD6:ADRM1:PSMD4:PSMD3:PSMD2:PSMD14:PSMD13:PSMD12:PSMD9 complex)
106. Proteasome 20S catalytic core (p45); 19S regulator (PSMA2:PSMB1:PSMA5:PSMB4:PSMB2:PSMA3:PSMA7:PSMA1:PSMB6:PSMA6:PSMB5:PSMA4:PSMB7:PSMB3:PSMA8:PSMD8:SEM1:PSMD1:PSMC6:PSMC5:PSMC4:PSMC3:PSMC2:PSMC1:PSMD7:PSMD6:ADRM1:PSMD4:PSMD3:PSMD2:PSMD14:PSMD13:PSMD12:PSMD9 complex) leads to ER stress [neuron] (dashed line)
107. ER stress [neuron] leads to CASP12 [neuron] (dashed line)
108. CASP12 [neuron] leads to CASP3 [neuron]
109. Ca²⁺ [neuron] leads to Ca²⁺ [neuron] (catalysed by (ATP2A2, ATP2A1, ATP2A3); PMID 29890840)
110. (PSEN1, PSEN2) leads to RYR3 [neuron]
111. (PSEN1, PSEN2) leads to (ITPR1, ITPR2, ITPR3)
112. (PSEN1, PSEN2) inhibits EIF2AK3 [neuron]
113. (PSEN1, PSEN2) inhibits ERN1 [neuron]
114. (PSEN1, PSEN2) inhibits ATF6 [neuron] (dashed line)
115. RYR3 [neuron] leads to Ca²⁺ [neuron]
116. EIF2AK3 [neuron] leads to EIF2S1 [neuron]
117. EIF2S1 [neuron] leads to ATF4 [neuron]
118. ATF4 [neuron] leads to Antioxidant responses Amino acid metabolism (DDIT3)
119. ERN1 [neuron] leads to XBP1 [neuron]
120. ERN1 [neuron] -- TRAF2 [neuron]
121. XBP1 [neuron] leads to ER chaperones ERAD [neuron]
122. TRAF2 [neuron] leads to MAP3K5 [neuron]
123. MAP3K5 [neuron] leads to MAP2K7 [neuron]
124. MAP2K7 [neuron] leads to (MAPK8 {P at Tyr185, P at Thr183}, MAPK10 {P at Ser407}, MAPK9 {P at Thr183, P at Ser407, P at Thr404})
125. (MAPK8 {P at Tyr185, P at Thr183}, MAPK10 {P at Ser407}, MAPK9 {P at Thr183, P at Ser407, P at Thr404}) leads to Cell death [neuron] (dashed line)
126. ATF6 [neuron] leads to p50 ATF6 [neuron]
127. p50 ATF6 [neuron] leads to ER chaperones (DDIT3, XBP1)
128. Ca²⁺ leads to Ca²⁺ [neuron] (catalysed by CACNA1C (CACNA1C-IT2):CACNA1D:CACNA1F:CACNA1S complex)
129. Ca²⁺ [neuron] leads to Ca²⁺ [neuron] (catalysed by (PSEN1, PSEN2))
130. Ca²⁺ leads to Ca²⁺ [neuron] (catalysed by CHRNA7 [neuron])
131. (beta-amyloid protein 40, beta-amyloid protein 42) leads to MAP3K5 [neuron]
132. MIR34C [neuron] inhibits MAPT {P} [neuron] (PMID 23423488)
133. CDK5R1 / p35 [neuron] cleaves CDK5R1 / p25 [neuron] (catalysed by (CAPN1, CAPN2))
134. CDK5R1 / p25 [neuron] leads to MAPT {P} [neuron]
135. CDK5 [neuron] leads to MAPT {P} [neuron]
136. (CASP3, CASP7) leads to MAPT {P} [neuron]
137. MIR21 [neuron] inhibits CASP3 [neuron] (PMID 18829576)
138. MIR132 [neuron] inhibits CASP7 [neuron] (PMID 17612493)
139. PSEN1 [neuron] leads to GSK3B [neuron]
140. GSK3B [neuron] inhibits Kinesin 1 (KLC3, KIF5A, KIF5B, KIF5C, KLC1, KLC2 {P at Ser608}, KLC4)
141. AGEs binds RAGE (AGER) [neuron]
142. MIR21 inhibits IL1B (PMID 21131358)
143. IL1B leads to Neuronal Injury [neuron] (dashed line)
144. AMBRA1 [neuron] leads to BECN1 {P at Ser30} [neuron]
145. (ATG2A, ATG2B) -- (WIPI1, WIPI2)
146. TNF binds TNFRSF1A
147. TNFRSF1A leads to (EIF2AK2, MAPK8, MAPK9, MAPK10, GPR83, CHUK, IKBKB) (dashed line)
148. (EIF2AK2, MAPK8, MAPK9, MAPK10, GPR83, CHUK, IKBKB) inhibits (IRS2, IRS1 {P at Tyr1179, P at Tyr896, P at Tyr989}, IRS4)
149. (IRS2, IRS1 {P at Tyr1179, P at Tyr896, P at Tyr989}, IRS4) leads to (PIK3CA, PIK3R1, PIK3R2, PIK3CB, PIK3CD, PIK3R3)
150. (PIK3CA, PIK3R1, PIK3R2, PIK3CB, PIK3CD, PIK3R3) leads to PIP3 [neuron]
151. PIP3 [neuron] leads to (AKT1, AKT2, AKT3)
152. MTOR [neuron] inhibits ULK complex (ULK2:ULK1 {P at Ser638, P at Ser758}:ATG13:ATG101:RB1CC1 complex)
153. ULK complex (ULK2:ULK1 {P at Ser638, P at Ser758}:ATG13:ATG101:RB1CC1 complex) leads to PI3K complex (ATG14:BECN1 {P at Ser30}:BECN2:PIK3R4:NRBF2:PIK3C3 {P at Ser249} complex)
154. PI3K complex (ATG14:BECN1 {P at Ser30}:BECN2:PIK3R4:NRBF2:PIK3C3 {P at Ser249} complex) leads to PI3P [neuron]
155. PI3P [neuron] leads to (WIPI1, WIPI2)
156. Defective insulin signaling [neuron] leads to Synaptic dysfunction [neuron] (dashed line)
157. Synaptic dysfunction [neuron] leads to Impaired memory [neuron] (dashed line)
158. INS binds INSR
159. INSR leads to (IRS2, IRS1 {P at Tyr1179, P at Tyr896, P at Tyr989}, IRS4)

Also drawn, without a connecting line: Based on Table 1 from Burgos et al, PLoS ONE 2014 May.; miRNA differentially expressed in AD (measured in cerebrospinal fluid); miRNA differentially expressed in AD (measured in blood serum) (MIR199B, MIR381, MIR181B1, MIR124-2, MIR181D, MIR124-1, MIR760, MIR184, MIR136, MIR181A1, MIR598, MIR181A2, MIR127, MIR34B, MIR101-1, MIR95, MIR488, MIR138-2, MIR769, MIR218-1, MIR181B2, MIR138-1, MIR218-2, MIR495, MIR708, MIR874, MIR873, MIR129-1, MIR129-2, MIR139, MIR3200, MIR431, MIR9-1, MIR9-2, MIR9-3, MIR326, MIR377, MIR433, MIR323A, MIR134, MIR329-1, MIR329-2, MIR10A, MIR33B, MIR410, MIR219-2 (MIR219A2), MIR22, MIR125B1, MIR1307, MIR34C, MIR887, MIR182, MIR135A1, MIR135A2, MIR30C2, MIR125A, MIR671, MIR21, MIR1285-2, MIR375, MIR3176, MIR124-3, MIR132); (CSNK2B, CSNK2A1, CSNK2A3, CSNK2A2); (CSNK1A1, CSNK1A1L); Cx II [mitochondria]; Cx III [mitochondria]; Cx V [mitochondria]; AXIN1 [neuron]; APC [neuron]; CSNK1A1L [neuron]; AXIN2 [neuron]; APC2 [neuron]; CSNK1A1 [neuron]

Members (328): IRS2, ATG14, APP, AGER, TNFRSF1A, ATF6, NAE1, SNCA, MAPT, RTN3, MIR101-1, APBB1, GAPDH, ADAM10, BACE1, PSENEN, PSEN1, NCSTN, APH1A, IDE, MME, LPL, APOE, LRP1, FAS, FADD, CASP8, HSD17B10, BID, CYCS, CALM1, BAD, CALM2, CALM3, CALML3, CALML5, PPP3CA, PPP3CB, PPP3CC, PPP3R1, PPP3R2, ADAM17, PSEN2, APAF1, CASP9, CASP3, GRIN1, CACNA1C-IT2, GRIN2A, GRIN2B, GRIN2C, GRIN2D, CACNA1D, CACNA1F, CACNA1S, GNAQ, LOC105372522, PLCB2, PLCB3, PLCB4, TNF, IL1B, MAPK1, MAPK3, CASP12, RYR3, ATP2A2, ATP2A1, ATP2A3, EIF2AK3, ERN1, ITPR1, ITPR2, ITPR3, CAPN1, CAPN2, CDK5R1, NOS1, CDK5, CASP7, MIR199B, MIR381, MIR181B1, MIR124-2, MIR181D, MIR124-1, MIR760, MIR184, MIR136, MIR181A1, MIR598, MIR181A2, MIR127, MIR34B, MIR95, MIR488, MIR138-2, MIR769, MIR218-1, MIR181B2, MIR138-1, MIR218-2, MIR495, MIR708, MIR874, MIR873, MIR129-1, MIR129-2, MIR139, MIR3200, MIR431, MIR9-1, MIR9-2, MIR9-3, MIR326, MIR377, MIR433, MIR323A, MIR134, MIR329-1, MIR329-2, MIR10A, MIR33B, MIR410, MIR219A2, MIR22, MIR125B1, MIR1307, MIR34C, MIR887, MIR182, MIR135A1, MIR135A2, MIR30C2, MIR125A, MIR671, MIR21, MIR1285-2, MIR375, MIR3176, MIR124-3, MIR29A, MIR29B1, MIR29C, MIR132, RTN4, INS, INSR, IRS1, IRS4, PPID, MCU, AKT1, AKT2, AKT3, PIK3CA, PIK3R1, PIK3R2, PIK3CB, PIK3CD, PIK3R3, EIF2AK2, MAPK8, MAPK9, MAPK10, GPR83, CHUK, IKBKB, CHRNA7, CYBB, NOX1, NOX4, NFKB1, RELA, NRAS, KRAS, HRAS, RAF1, ARAF, BRAF, NOS2, IL1A, PTGS2, IL6, CSF1, DKK1, DKK2, DKK4, MTOR, ULK2, ULK1, ATG13, ATG101, RB1CC1, BECN1, BECN2, PIK3R4, NRBF2, PIK3C3, AMBRA1, ATG2A, ATG2B, WIPI1, WIPI2, GSK3B, KLC3, KIF5A, KIF5B, KIF5C, KLC1, KLC2, KLC4, TUBA1B, TUBA3E, TUBA3D, TUBA8, TUBA4A, TUBA3C, TUBA1A, TUBAL3, TUBA1C, TUBB3, TUBB4A, TUBB4B, TUBB, TUBB8, TUBB2B, TUBB2A, TUBB1, TUBB6, WNT3A, WNT7A, WNT11, WNT1, WNT5B, WNT2, WNT2B, WNT6, WNT5A, WNT16, WNT4, WNT3, WNT10B, WNT7B, WNT10A, FZD3, FZD8, LRP5, FZD10, FZD7, SFRP4, FZD1, LRP6, FZD6, FZD5, FZD9, FZD2, DVL3, FRAT1, CSNK1E, DVL2, DVL1, FRAT2, CSNK2B, CSNK2A1, CSNK2A3, CSNK2A2, APC, CSNK1A1, AXIN1, CSNK1A1L, AXIN2, APC2, CTNNB1, EIF2S1, ATF4, DDIT3, TRAF2, MAP3K5, MAP2K7, XBP1, PSMA2, PSMB1, PSMA5, PSMB4, PSMB2, PSMA3, PSMA7, PSMA1, PSMB6, PSMA6, PSMB5, PSMA4, PSMB7, PSMB3, PSMA8, PSMD8, SEM1, PSMD1, PSMC6, PSMC5, PSMC4, PSMC3, PSMC2, PSMC1, PSMD7, PSMD6, ADRM1, PSMD4, PSMD3, PSMD2, PSMD14, PSMD13, PSMD12, PSMD9, PPIF, SLC25A4, SLC25A5, SLC25A6, VDAC1, VDAC2, VDAC3, SLC25A31, CALML4, CALML6, APH1B, MAP2K1, MAP2K2

Compounds: NO (HMDB0003378), Fe²⁺ (HMDB0000692), Hydrogen peroxide (HMDB0003125), AGEs (CHEBI:84123), beta-amyloid protein 40 (CHEBI:64646), superoxide (CHEBI:18421), IP3 (HMDB0001498), PI3P (CHEBI:17283), Cu⁺ (HMDB0000657), Ca²⁺ (HMDB0000464), ONOO- (HMDB0002179), beta-amyloid protein 42 (CHEBI:64647), PIP3 (HMDB0004249)

Linked pathways: Induction of apoptosis; Apoptosis; Modulation of gene expression; Oxidative phosphorylation; Calcium signaling pathway; Protein oxidation; Wnt signaling pathway; APP processing; DNA damage; Inflammation; Lipid peroxidation
Diagram labels: Legend; Gene mutated in Alzheimer's; Nonamyloidogenic APP processing; Mitochondiral dysfunction; Amyloidogenic APP processing; Calcium overload; Decreased AB clearance; Fragmentation; Neuron; Axonal transport defects; Impairement of autophagy; Impaired neuronal insulin signaling
Notes on components:
- ATG14: SOS1; son of sevenless homolog 1 (Drosophila)
- NRAS: SOS1; son of sevenless homolog 1 (Drosophila)
- KRAS: SOS1; son of sevenless homolog 1 (Drosophila)
- HRAS: SOS1; son of sevenless homolog 1 (Drosophila)
- RAF1: SOS1; son of sevenless homolog 1 (Drosophila)
- ARAF: SOS1; son of sevenless homolog 1 (Drosophila)
- BRAF: SOS1; son of sevenless homolog 1 (Drosophila)
- DKK1: SOS1; son of sevenless homolog 1 (Drosophila)
- DKK2: SOS1; son of sevenless homolog 1 (Drosophila)
- DKK4: SOS1; son of sevenless homolog 1 (Drosophila)
- MTOR: SOS1; son of sevenless homolog 1 (Drosophila)
- ULK2: SOS1; son of sevenless homolog 1 (Drosophila)
- ULK1 {P at Ser638, P at Ser758}: SOS1; son of sevenless homolog 1 (Drosophila)
- ATG13: SOS1; son of sevenless homolog 1 (Drosophila)
- ATG101: SOS1; son of sevenless homolog 1 (Drosophila)
- RB1CC1: SOS1; son of sevenless homolog 1 (Drosophila)
- BECN1 {P at Ser30}: SOS1; son of sevenless homolog 1 (Drosophila)
- BECN2: SOS1; son of sevenless homolog 1 (Drosophila)
- PIK3R4: SOS1; son of sevenless homolog 1 (Drosophila)
- NRBF2: SOS1; son of sevenless homolog 1 (Drosophila)
- PIK3C3 {P at Ser249}: SOS1; son of sevenless homolog 1 (Drosophila)
- AMBRA1: SOS1; son of sevenless homolog 1 (Drosophila)
- ATG2A: SOS1; son of sevenless homolog 1 (Drosophila)
- ATG2B: SOS1; son of sevenless homolog 1 (Drosophila)
- WIPI1: SOS1; son of sevenless homolog 1 (Drosophila)
- WIPI2: SOS1; son of sevenless homolog 1 (Drosophila)
- PSEN1: SOS1; son of sevenless homolog 1 (Drosophila)
- GSK3B: SOS1; son of sevenless homolog 1 (Drosophila)
- KLC3: SOS1; son of sevenless homolog 1 (Drosophila)
- KIF5A: SOS1; son of sevenless homolog 1 (Drosophila)
- KIF5B: SOS1; son of sevenless homolog 1 (Drosophila)
- KIF5C: SOS1; son of sevenless homolog 1 (Drosophila)
- KLC1: SOS1; son of sevenless homolog 1 (Drosophila)
- KLC2 {P at Ser608}: SOS1; son of sevenless homolog 1 (Drosophila)
- KLC4: SOS1; son of sevenless homolog 1 (Drosophila)
- TUBA1B: SOS1; son of sevenless homolog 1 (Drosophila)
- TUBA3E: SOS1; son of sevenless homolog 1 (Drosophila)
- TUBA3D: SOS1; son of sevenless homolog 1 (Drosophila)
- TUBA8: SOS1; son of sevenless homolog 1 (Drosophila)
- TUBA4A: SOS1; son of sevenless homolog 1 (Drosophila)
- TUBA3C: SOS1; son of sevenless homolog 1 (Drosophila)
- TUBA1A: SOS1; son of sevenless homolog 1 (Drosophila)
- TUBAL3: SOS1; son of sevenless homolog 1 (Drosophila)
- TUBA1C: SOS1; son of sevenless homolog 1 (Drosophila)
- TUBB3: SOS1; son of sevenless homolog 1 (Drosophila)
- TUBB4A: SOS1; son of sevenless homolog 1 (Drosophila)
- TUBB4B: SOS1; son of sevenless homolog 1 (Drosophila)
- TUBB: SOS1; son of sevenless homolog 1 (Drosophila)
- TUBB8: SOS1; son of sevenless homolog 1 (Drosophila)
- TUBB2B: SOS1; son of sevenless homolog 1 (Drosophila)
- TUBB2A: SOS1; son of sevenless homolog 1 (Drosophila)
- TUBB1: SOS1; son of sevenless homolog 1 (Drosophila)
- TUBB6: SOS1; son of sevenless homolog 1 (Drosophila)
- GSK3B: MOUSE:KG38 MOUSE
Literature for components:
- RAGE (AGER): PMID 27313835
- DKK1: PMID 31191253
References:
- Yang Z et al. (2011) MicroRNA hsa-miR-138 inhibits adipogenic differentiation of human adipose tissue-derived mesenchymal stem cells through adenovirus EID-1. Stem Cells Dev. PMID 20486779
- Gandy S (2005) The role of cerebral amyloid beta accumulation in common forms of Alzheimer disease. J Clin Invest. PMID 15864339
- Dickson DW (2004) Apoptotic mechanisms in Alzheimer neurofibrillary degeneration: cause or effect? J Clin Invest. PMID 15232608
- Shen Y et al. (2006) Distinct destructive signal pathways of neuronal death in Alzheimer's disease. Trends Mol Med. PMID 17055782
- Piras S et al. (2016) RAGE Expression and ROS Generation in Neurons: Differentiation versus Damage. Oxid Med Cell Longev. PMID 27313835
- Lane-Donovan C et al. (2017) ApoE, ApoE Receptors, and the Synapse in Alzheimer's Disease. Trends Endocrinol Metab. PMID 28057414
- Ivins KJ et al. (1999) Neuronal apoptosis induced by beta-amyloid is mediated by caspase-8. Neurobiol Dis. PMID 10527810
- Bezprozvanny I et al. (2008) Neuronal calcium mishandling and the pathogenesis of Alzheimer's disease. Trends Neurosci. PMID 18675468
- Vargas LM et al. (2018) Amyloid-β oligomers synaptotoxicity: The emerging role of EphA4/c-Abl signaling in Alzheimer's disease. Biochim Biophys Acta Mol Basis Dis. PMID 29378302
- Zhou X et al. (2010) Downregulation of miR-21 inhibits EGFR pathway and suppresses the growth of human glioblastoma cells independent of PTEN status. Lab Invest. PMID 20048743
- Cowburn RF et al. (2007) Presenilin-mediated signal transduction. Physiol Behav. PMID 17568632
- Small DH et al. (2001) Alzheimer's disease and Abeta toxicity: from top to bottom. Nat Rev Neurosci. PMID 11484003
- Bojarski L et al. (2008) Calcium dysregulation in Alzheimer's disease. Neurochem Int. PMID 18035450
- Wu H et al. (2013) Regulation of microtubule-associated protein tau (MAPT) by miR-34c-5p determines the chemosensitivity of gastric cancer to paclitaxel. Cancer Chemother Pharmacol. PMID 23423488
- Tian S et al. (2010) MicroRNA-1285 inhibits the expression of p53 by directly targeting its 3' untranslated region. Biochem Biophys Res Commun. PMID 20417621
- Hölscher C (1998) Possible causes of Alzheimer's disease: amyloid fragments, free radicals, and calcium homeostasis. Neurobiol Dis. PMID 9848086
- Sushma et al. (2019) Role of GPCR signaling and calcium dysregulation in Alzheimer's disease. Mol Cell Neurosci. PMID 31655116
- Katayama T et al. (2004) Induction of neuronal death by ER stress in Alzheimer's disease. J Chem Neuroanat. PMID 15363492
- Wasser CR et al. (2017) Reelin: Neurodevelopmental Architect and Homeostatic Regulator of Excitatory Synapses. J Biol Chem. PMID 27994051
- Strickland MR et al. (2019) Dr. Jekyll and Mr. Hyde: ApoE explains opposing effects of neuronal LRP1. J Clin Invest. PMID 30741722
- Papagiannakopoulos T et al. (2008) MicroRNA-21 targets a network of key tumor-suppressive pathways in glioblastoma cells. Cancer Res. PMID 18829576
- Hébert SS et al. (2008) Loss of microRNA cluster miR-29a/b-1 in sporadic Alzheimer's disease correlates with increased BACE1/beta-secretase expression. Proc Natl Acad Sci U S A. PMID 18434550
- Vallée A et al. (2016) Alzheimer Disease: Crosstalk between the Canonical Wnt/Beta-Catenin Pathway and PPARs Alpha and Gamma. Front Neurosci. PMID 27807401
- Palomer E et al. (2019) Wnt Signaling Deregulation in the Aging and Alzheimer's Brain. Front Cell Neurosci. PMID 31191253
- Mattson MP (2004) Pathways towards and away from Alzheimer's disease. Nature. PMID 15295589
- Grimson A et al. (2007) MicroRNA targeting specificity in mammals: determinants beyond seed pairing. Mol Cell. PMID 17612493
- Burgos K et al. (2014) Profiles of extracellular miRNA in cerebrospinal fluid and serum from patients with Alzheimer's and Parkinson's diseases correlate with disease status and features of pathology. PLoS One. PMID 24797360
- Delay C et al. (2012) MicroRNAs in Alzheimer's disease. Neurobiol Dis. PMID 22285895
- Reese LC et al. (2008) Selective induction of calcineurin activity and signaling by oligomeric amyloid beta. Aging Cell. PMID 18782350
- Avila J (2006) Tau phosphorylation and aggregation in Alzheimer's disease pathology. FEBS Lett. PMID 16529745
- Takuma K et al. (2005) Mitochondrial dysfunction, endoplasmic reticulum stress, and apoptosis in Alzheimer's disease. J Pharmacol Sci. PMID 15750290
- Hauptmann S et al. (2006) Mitochondrial dysfunction in sporadic and genetic Alzheimer's disease. Exp Gerontol. PMID 16677790
- Lee MS et al. (2000) Neurotoxicity induces cleavage of p35 to p25 by calpain. Nature. PMID 10830966
- Chan XH et al. (2012) Targeting glioma stem cells by functional inhibition of a prosurvival oncomiR-138 in malignant gliomas. Cell Rep. PMID 22921398
- Abdelmohsen K et al. (2010) miR-375 inhibits differentiation of neurites by lowering HuD levels. Mol Cell Biol. PMID 20584986
- Terao M et al. (2011) Induction of miR-21 by retinoic acid in estrogen receptor-positive breast carcinoma cells: biological correlates and molecular targets. J Biol Chem. PMID 21131358
- Popugaeva E et al. (2018) Dysregulation of Intracellular Calcium Signaling in Alzheimer's Disease. Antioxid Redox Signal. PMID 29890840
- Parihar MS et al. (2004) Alzheimer's disease pathogenesis and therapeutic interventions. J Clin Neurosci. PMID 15177383